2',3'-cyclic AMP 3'-nucleotidohydrolase
KEGG reaction R03537

Equation
2',3'-Cyclic AMP + H2O <=> 3'-AMP

Compounds
- H2O (C00001, H2O)
- 3'-AMP (C01367, C10H14N5O7P)
- 2',3'-Cyclic AMP (C02353, C10H12N5O6P)

Substrate-product pairs
- 3'-AMP / 2',3'-Cyclic AMP (RC00296)

Pathways
- Purine metabolism (map00230)
- Metabolic pathways (map01100)

Enzymes
- 2',3'-cyclic-nucleotide 2'-phosphodiesterase (EC 3.1.4.16)

Orthologs
- 2',3'-cyclic-nucleotide 2'-phosphodiesterase / 3'-nucleotidase (cpdB, K01119): E. coli cpdB
- 2',3'-cyclic-nucleotide 2'-phosphodiesterase / 3'-nucleotidase / 5'-nucleotidase (yfkN, K08693)
- 2',3'-cyclic-nucleotide 2'-phosphodiesterase (ymdB, K09769)
- 2',3'-cyclic-nucleotide 2'-phosphodiesterase / phosphoenolpyruvate phosphatase (K24670)

Cross-references
- RHEA: 27889
